Maprotiline
Rattus norvegicus, Comparative Toxicogenomics Database, MeSH D008376

Maprotiline results in increased expression of mRNA:
- Abcb11 (PMID 27765674)
- Nos2 (PMID 12429386)

Maprotiline results in decreased expression of mRNA:
- Abcc2 (PMID 27765674)

Effects on cell and tissue processes:
- Maprotiline inhibits the reaction [Tyramine results in increased regulation of blood pressure], in Cardiovascular System (PMID 6244040)
- Maprotiline promotes the reaction [Norepinephrine results in increased regulation of blood pressure], in Cardiovascular System (PMID 6244040)
- Maprotiline promotes the reaction [Norepinephrine results in increased regulation of heart rate], in Cardiovascular System (PMID 6244040)
